MNXR118280: reaction in the MetaNetX namespace

Reaction: CDP-D-fructose + NAD(P)H = CDP-D-mannitol + NAD(P)
Not balanced or not checked.
Compounds:
- CDP-D-fructose (MNXM114495; metacycM:CPD-14786), C15H23N3O16P2, charge -2, SMILES NC1=NC(=O)N([C@@H]2O[C@H](COP(=O)([O-])OP(=O)([O-])OC[C@H]3O[C@](O)(CO)[C@@H](O)[C@@H]3O)[C@@H](O)[C@H]2O)C=C1
- NAD(P)H (MNXM162231; metacycM:NADH-P-OR-NOP), C21H26N7O14P2*, charge -2, SMILES [*]O[C@@H]1[C@H](O)[C@@H](COP(=O)([O-])OP(=O)([O-])OC[C@H]2O[C@@H](N3C=CCC(C(N)=O)=C3)[C@H](O)[C@@H]2O)O[C@H]1N1C=NC2=C1N=CN=C2N
- CDP-D-mannitol (MNXM114657; metacycM:CPD-14787), C15H25N3O16P2, charge -2, SMILES NC1=NC(=O)N([C@@H]2O[C@H](COP(=O)([O-])OP(=O)([O-])OC[C@@H](O)[C@@H](O)[C@H](O)[C@H](O)CO)[C@@H](O)[C@H]2O)C=C1
- NAD(P) (MNXM137; metacycM:NAD-P-OR-NOP), C21H25N7O14P2*, charge -1, SMILES [*]O[C@@H]1[C@H](O)[C@@H](COP(=O)([O-])OP(=O)([O-])OC[C@H]2O[C@@H]([N+]3=CC=CC(C(N)=O)=C3)[C@H](O)[C@@H]2O)O[C@H]1N1C=NC2=C(N)N=CN=C21

The same reaction in each source database:
- MetaCyc RXN-13746: CDP-D-fructose + NAD(P)H + H+ => CDP-D-mannitol + NAD(P)+
- ModelSEED rxn42610: H+ + NADH-P-OR-NOP + CDP-D-fructose = NAD-P-OR-NOP + CDP-D-mannitol
